The Magnesium Transporter1 (MagT1) Family (TC 1.A.76)
=====================================================

Transporter Classification Database family. Class 1: Channels/Pores; subclass 1.A: α-Type Channels. 23 transport systems.

1.A.76.1.1  Magnesium transporter, MagT1; Ost3_Ost6; SLC58A1 (Goytain and Quamme, 2005; Schmitz et al., 2007; Zhou and Clapham, 2009; Gyimesi and Hediger 2022). As of 2018, the function of this protein as a Mg2+ transporter was under debate (Schäffers et al. 2018). This protein is of 335 aas with 5 TMSs in a 1 (N-terminal) + 2 + 2 (C-terninal) TMS arrangement.
Example: MagT1 of Homo sapiens (Q9H0U3) [Eukaryotes]
Substrates: magnesium(2+)
Protein: MAGT1 (Q9H0U3) - Dolichyl-diphosphooligosaccharide--protein glycosyltransferase subunit MAGT1 - Homo sapiens (Human) - 5 TMS - Endoplasmic reticulum membrane / Multi-pass membrane protein
Structures: 6S7T
OMIM: 300715, 300716
PMIDs: 15804357, 12975309, 14702039, 16303743, 11230166, 15164054, 15489334, 12887896, 18455129
Pfam: PF04756

1.A.76.1.2  Mg2+ transporter; also called Tumor suppressor candidate 3 isoform a, Tusc3a (69% identity with MagT1) (Zhou and Clapham, 2009). It can transport Mg2+, Fe2+, Cu2+ and MnFe (Gyimesi and Hediger 2022).
Example: Tusc3a of Homo sapiens (Q13454) [Animals]
Substrates: magnesium(2+), copper(2+), iron(2+), manganese(2+)
Protein: TUSC3 (Q13454) - Dolichyl-diphosphooligosaccharide--protein glycosyltransferase subunit TUSC3 - Homo sapiens (Human) - 5 TMS - Endoplasmic reticulum membrane / Multi-pass membrane protein
Structures: 4M8G, 4M90, 4M91, 4M92
OMIM: 601385, 611093
PMIDs: 8661104, 15489334, 12887896, 18455129, 18452889
Pfam: PF04756, PF00085

1.A.76.1.3  Magnesium transporter protein 1 (MagT1) with a thioredoxin domain (residues 50 - 150) and an Ost3/Ost6 domain (residues 160 - 310 with 4 TMSs).
Example: MagT1 of Danio rerio [Animals]
Substrates: magnesium(2+)
Protein: magt1 (Q7ZV50) - Dolichyl-diphosphooligosaccharide--protein glycosyltransferase subunit MAGT1 - Danio rerio (Zebrafish) (Brachydanio rerio) - 4 TMS - Cell membrane / Multi-pass membrane protein
PMIDs: 19717468
Pfam: PF04756, PF00085

1.A.76.1.4  Dolichyl-diphosphooligosaccharide--protein glycosyltransferase subunit 3
Example: Ost3 of Dictyostelium discoideum [Amoeba]
Substrates: glycosyl group
Protein: ost3 (Q54N33) - Probable dolichyl-diphosphooligosaccharide--protein glycosyltransferase subunit 3 - Dictyostelium discoideum (Social amoeba) - 5 TMS - Endoplasmic reticulum membrane / Multi-pass membrane protein
PMIDs: 15875012
Pfam: PF04756

1.A.76.1.5  Ubiquitin conjugating enzyme of 345 aas with 4 C-terminal TMSs
Example: Ubiquitin conjugating enzyme of Oxytricha trifallax [Alveolata]
Protein: J9IZT7 - Uncharacterized protein - Oxytricha trifallax - 4 TMS

1.A.76.1.7  Putative magnesium transport protein of 354 aas and 4 C-terminal TMSs.
Example: MagT1 homologue of Albugo laibachii
Substrates: magnesium(2+)
Proteins: F0WB14 - Putative uncharacterized protein AlNc14C48G3870 - Albugo laibachii Nc14 - 4 TMS; TTHERM_00558050 (I7LWL7) - OST3/OST6 family protein - Tetrahymena thermophila (strain SB210) - 5 TMS

1.A.76.1.8  Glycosyl transferase, Ost3 of 350 aas and 4 TMSs. This protein is a subunit of the yeast oligosaccharyltransferase complex involved in N-glycosylation (Wild et al. 2018). It is not the catalytic subunit (see TC# 9.B.142.3.14).
Example: Ost3 of Saccharomyces cerevisiae
Protein: OST3 (P48439) - Dolichyl-diphosphooligosaccharide--protein glycosyltransferase subunit 3 - Saccharomyces cerevisiae (strain ATCC 204508 / S288c) (Baker's yeast) - 6 TMS - Endoplasmic reticulum membrane / Multi-pass membrane protein
Structures: 6C26, 6EZN

1.A.76.1.9  Ost6-like protein of 332 aas and 4 TMSs.
Example: Ost6 of Saccharomyces cerevisiae (Baker's yeast)
Protein: N1NY44 - Ost6p - Saccharomyces cerevisiae (strain CEN.PK113-7D) (Baker's yeast) - 4 TMS

1.A.76.1.10  Ost3/Ost6 homologue of 334 aas and 5 TMSs
Example: Ost3-like protein of Chlamydomonas reinhardtii (Chlamydomonas smithii)
Protein: A8JBD0 - OST3/OST6 family protein - Chlamydomonas reinhardtii - 4 TMS

1.A.76.1.11  Uncharacterized protein of 277 aas
Example: UP of Reticulomyxa filosa
Protein: X6M877 - Uncharacterized protein - Reticulomyxa filosa - 4 TMS

1.A.76.1.12  Uncharacterized protein of 362 aas
Example: UP of Naegleria gruberi (Amoeba)
Protein: NAEGRDRAFT_81382 (D2VVI1) - Putative uncharacterized protein - Naegleria gruberi (Amoeba) - 4 TMS

1.A.76.1.13  Uncharacterized protein of 328 aas and 7 (or 5) TMSs
Example: UP of Tetrapisispora blattae (Yeast) (Kluyveromyces blattae)
Protein: I2H9Z2 - Uncharacterized protein - Tetrapisispora blattae (strain ATCC 34711 / CBS 6284 / DSM 70876 / NBRC 10599 / NRRL Y-10934 / UCD 77-7) (Yeast) - 7 TMS

1.A.76.1.14  Mg2+ transporter, MagT1 homologue of 331 aas
Example: MagT1 homologue of Pyronema omphalodes
Substrates: magnesium(2+)
Protein: U4LWM1 - Similar to Magnesium transporter protein 1 acc. no. Q7ZV50 - Pyronema omphalodes (strain CBS 100304) - 4 TMS

1.A.76.2.1  Oligosaccharyltransferase complex/magnesium transporter family protein of 173 aas and 3 or 4 TMSs. The proteins in this family are part of a complex of eight ER proteins that transfers core oligosaccharide from dolichol carrier to Asn-X-Ser/Thr motifs. This family includes both OST3 and OST6, each of which contains four predicted transmembrane helices. Disruption of OST3 and OST6 leads to a defect in the assembly of the complex. Hence, the function of these genes seems to be essential for recruiting a fully active complex necessary for efficient N-glycosylation.
Example: Uncharacterized protein of Arabidopsis thaliana (Mouse-ear cress) [Plants]
Protein: AT2G19340 (O64567) - Oligosaccharyltransferase complex/magnesium transporter family protein - Arabidopsis thaliana (Mouse-ear cress) - 3 TMS

1.A.76.2.2  Uncharacterized protein of 148 aas and 3 TMSs
Example: UP of Giardia intestinalis (Giardia lamblia) [Diplomonadida]
Protein: C6LTK5 - Uncharacterized protein - Giardia intestinalis (strain ATCC 50581 / GS clone H7) - 3 TMS

1.A.76.2.3  Uncharacterized protein of 159 aas and 3 TMSs
Example: UP of Cyanidioschyzon merolae [Rhodophyta]
Protein: CYME_CMR204C (M1VL86) - Uncharacterized protein - Cyanidioschyzon merolae strain 10D - 3 TMS

1.A.76.2.4  Uncharacterized protein of 433 aas with 3 N-terminal TMSs.
Example: UP of Dictyostelium discoideum (Slime mold)
Protein: DDB_G0279173 (Q54X66) - Uncharacterized protein - Dictyostelium discoideum (Slime mold) - 3 TMS

1.A.76.2.5  Oligosaccharyl transferase complex subunit, EgrG of 144 aas and 3 TMSs.
Example: OST3 family member of Echinococcus granulosus (Hydatid tapeworm)
Protein: EGR_01333 (W6UPY1) - Oligosaccharyltransferase complex subunit - Echinococcus granulosus (Hydatid tapeworm) - 3 TMS

1.A.76.2.6  OST3/OST6 superfamily protein of 158 aas and 3 TMSs.
Example: OST3 family protein of 158 aas
Protein: A2FT03 - Putative uncharacterized protein - Trichomonas vaginalis - 3 TMS

1.A.76.2.7  OST3/OST6 Family protein of 159 aas and 3 TMSs.
Example: OST3 homologue of Trichomonas vaginalis
Protein: A2DBM5 - Putative uncharacterized protein - Trichomonas vaginalis - 3 TMS

1.A.76.2.8  Oligosaccharidyl transferase DS2 of 173 aas and 4 TMSs
Example: DS2 of Loa loa (Eye worm) (Filaria loa)
Protein: E1FS21 - DC2 protein - Loa loa (Eye worm) - 4 TMS

1.A.76.2.9  Oligosaccharidyl transferase, OstC of 149 aas and 3 TMSs in a 1 + 2 TMS arrangement. It may be involved in sperm membrane integrity (Illa et al. 2021). OSTA and OSTC are useful self-assessment tools for osteoporosis detection (Bui et al. 2022).
Example: OstC of Homo sapiens
Protein: OSTC (Q9NRP0) - Oligosaccharyltransferase complex subunit OSTC - Homo sapiens (Human) - 3 TMS - Endoplasmic reticulum
Structures: 6S7O

1.A.76.2.10  OstCL of 119 aas and 3 TMSs in a 1 + 2 TMS arrangement.
Example: OstCL of Homo sapiens
Protein: Q8TBU1 - Oligosaccharyltransferase complex subunit - Homo sapiens (Human) - 3 TMS - Membrane / Multi-pass membrane protein